# Metabolic pathways (part 28 of 40)
KEGG reference pathway map01100

Further reactions:
- D-Glycerate <=> 2-Hydroxy-3-oxosuccinate. Reaction R01750: D-Glycerate + NADP+ + CO2 <=> 2-Hydroxy-3-oxosuccinate + NADPH + H+ [EC 1.1.1.92]. Enzyme: oxaloglycolate reductase (decarboxylating).
- UDP-N-acetyl-alpha-D-glucosamine <=> Chitin. Reaction R02335: UDP-N-acetyl-alpha-D-glucosamine + Chitin <=> UDP + Chitin [EC 2.4.1.16]. Catalysed by chitin synthase (CHS1, K00698).
- Chitin <=> N-Acetyl-D-glucosamine. Reaction R01206: Chitin + H2O <=> N-Acetyl-D-glucosamine + Chitin [EC 3.2.1.14, 3.2.1.231]. Catalysed by chitinase (K01183); bifunctional chitinase/lysozyme (chiA, K13381); basic endochitinase B (CHIB, K20547); exo-chitodextrinase (reducing end) (CHA1, K29107).
- Reaction R01207: N-Acetyl-D-glucosamine <=> N-Acetyl-D-mannosamine [EC 5.1.3.8]. Catalysed by N-acylglucosamine 2-epimerase (RENBP, K01787).
- N-Acetyl-D-glucosamine <=> N-Acetyl-alpha-D-glucosamine 1-phosphate. Reaction R08968: N-Acetyl-D-glucosamine + ATP <=> N-Acetyl-alpha-D-glucosamine 1-phosphate + ADP [EC 2.7.1.162, 2.7.1.-]. Catalysed by N-acetylmuramate 1-kinase (amgK, K07102).
- Chitin <=> Chitosan. Reaction R02333: Chitin + n H2O <=> Chitosan + n Acetate [EC 3.5.1.41]. Catalysed by chitin deacetylase (K01452).
- Chitosan <=> D-Glucosaminide. Reaction R02833: Chitosan + H2O <=> D-Glucosaminide + Chitosan [EC 3.2.1.132]. Catalysed by chitosanase (csn, K01233).
- Chitin <=> Chitobiose. Reaction R02334: Chitin + H2O <=> Chitobiose + Chitin [EC 3.2.1.14]. Catalysed by chitinase (K01183); bifunctional chitinase/lysozyme (chiA, K13381); basic endochitinase B (CHIB, K20547).
- Chitobiose <=> N-Acetyl-D-glucosamine. Reaction R00022: Chitobiose + H2O <=> 2 N-Acetyl-D-glucosamine [EC 3.2.1.52]. Catalysed by beta-N-acetylhexosaminidase (nagZ, K01207); hexosaminidase (HEXA_B, K12373).
- Chitobiose <=> N-Acetyl-alpha-D-glucosamine 1-phosphate. Reaction R09942: Chitobiose + Orthophosphate <=> N-Acetyl-D-glucosamine + N-Acetyl-alpha-D-glucosamine 1-phosphate [EC 2.4.1.280]. Catalysed by N,N'-diacetylchitobiose phosphorylase (chbP, K18675).
- Hydroxymethylbilane <=> Uroporphyrinogen I. Reaction R03166: Hydroxymethylbilane <=> Uroporphyrinogen I + H2O. Non-enzymatic.
- Uroporphyrinogen I <=> Coproporphyrinogen I. Reaction R04972: Uroporphyrinogen I <=> Coproporphyrinogen I + 4 CO2 [EC 4.1.1.37]. Catalysed by uroporphyrinogen decarboxylase (hemE, UROD, K01599).
- Coproporphyrinogen I <=> Coproporphyrin I. Reaction R04973: Coproporphyrinogen I + Acceptor <=> Coproporphyrin I + Reduced acceptor + 6 H+.
- Protoporphyrin <=> Magnesium protoporphyrin. Reaction R03877: ATP + Protoporphyrin + Magnesium cation + H2O <=> ADP + Orthophosphate + Magnesium protoporphyrin + 2 H+ [EC 6.6.1.1]. Catalysed by magnesium chelatase subunit H (chlH, bchH, K03403); magnesium chelatase subunit D (chlD, bchD, K03404); magnesium chelatase subunit I (chlI, bchI, K03405).
- Magnesium protoporphyrin <=> Magnesium protoporphyrin monomethyl ester. Reaction R04237: S-Adenosyl-L-methionine + Magnesium protoporphyrin <=> S-Adenosyl-L-homocysteine + Magnesium protoporphyrin monomethyl ester [EC 2.1.1.11]. Catalysed by magnesium-protoporphyrin O-methyltransferase (bchM, chlM, K03428).
- Links NADPH + Magnesium protoporphyrin monomethyl ester and NADP+ + Divinylprotochlorophyllide. Reaction R10068: Magnesium protoporphyrin monomethyl ester + 3 NADPH + 3 H+ + 3 Oxygen <=> Divinylprotochlorophyllide + 3 NADP+ + 5 H2O [EC 1.14.13.81]. Catalysed by magnesium-protoporphyrin IX monomethyl ester (oxidative) cyclase (acsF, chlE, K04035).
- Divinylprotochlorophyllide <=> Protochlorophyllide. Reaction R06271: Divinylprotochlorophyllide + 2 H+ <=> Protochlorophyllide. Catalysed by divinyl protochlorophyllide a 8-vinyl-reductase (bchJ, K04036).
- Protochlorophyllide <=> Chlorophyllide. Reaction R03845: Chlorophyllide + NADP+ <=> Protochlorophyllide + NADPH + H+ [EC 1.3.1.33]. Catalysed by protochlorophyllide reductase (por, K00218).
- Chlorophyllide <=> Chlorophyll a. Reaction R05618: Chlorophyll a + H2O <=> Chlorophyllide + Phytol [EC 3.1.1.14]. Catalysed by chlorophyllase (K08099).
- Chlorophyllide <=> Chlorophyll a. Reaction R06284: Chlorophyllide + Phytyl diphosphate <=> Chlorophyll a + Diphosphate [EC 2.5.1.62]. Catalysed by chlorophyll/bacteriochlorophyll a synthase (chlG, bchG, K04040).
- Chlorophyllide <=> 7(1)-Hydroxychlorophyllide a. Reaction R08203: Chlorophyllide + Oxygen + NADPH + H+ <=> 7(1)-Hydroxychlorophyllide a + H2O + NADP+ [EC 1.14.13.122]. Catalysed by chlorophyllide a oxygenase (CAO, K13600).
- 7(1)-Hydroxychlorophyllide a <=> Chlorophyllide b. Reaction R08204: 7(1)-Hydroxychlorophyllide a + Oxygen + NADPH + H+ <=> Chlorophyllide b + 2 H2O + NADP+ [EC 1.14.13.122]. Catalysed by chlorophyllide a oxygenase (CAO, K13600).
- 7(1)-Hydroxychlorophyllide a <=> Chlorophyllide b. Reaction R08914: 7(1)-Hydroxychlorophyllide a + NAD+ <=> Chlorophyllide b + NADH + H+ [EC 1.1.1.294]. Catalysed by chlorophyll(ide) b reductase (NOL, NYC1, K13606).
- 7(1)-Hydroxychlorophyllide a <=> Chlorophyllide b. Reaction R08915: 7(1)-Hydroxychlorophyllide a + NADP+ <=> Chlorophyllide b + NADPH + H+ [EC 1.1.1.294]. Catalysed by chlorophyll(ide) b reductase (NOL, NYC1, K13606).
- Reaction R09066: 7(1)-Hydroxychlorophyllide a <=> Chlorophyllide.
- Protochlorophyllide <=> Chlorophyllide. Reaction R06282: Chlorophyllide + Oxidized ferredoxin + 2 ADP + 2 Orthophosphate <=> Protochlorophyllide + Reduced ferredoxin + 2 ATP + 2 H2O [EC 1.3.7.7]. Catalysed by light-independent protochlorophyllide reductase subunit L (chlL, K04037); light-independent protochlorophyllide reductase subunit N (chlN, K04038); light-independent protochlorophyllide reductase subunit B (chlB, K04039).
- Divinylprotochlorophyllide <=> Protochlorophyllide. Reaction R06896: Divinylprotochlorophyllide + NADPH + H+ <=> Protochlorophyllide + NADP+ [EC 1.3.1.75]. Catalysed by divinyl chlorophyllide a 8-vinyl-reductase (DVR, K19073).
- Divinylprotochlorophyllide <=> Protochlorophyllide. Reaction R11519: Protochlorophyllide + 2 Oxidized ferredoxin <=> Divinylprotochlorophyllide + 2 Reduced ferredoxin + 2 H+ [EC 1.3.7.13]. Catalysed by 3,8-divinyl protochlorophyllide a 8-vinyl-reductase (ferredoxin) (bciB, K21231).
- Links NADP+ + (15S)-15-Hydroxy-5,8,11-cis-13-trans-eicosatetraenoate and NADPH + 15-OxoETE. Reaction R04518: (15S)-15-Hydroxy-5,8,11-cis-13-trans-eicosatetraenoate + NADP+ <=> 15-OxoETE + NADPH + H+ [EC 1.1.1.232]. Enzyme: 15-hydroxyicosatetraenoate dehydrogenase.
- Heme <=> Biliverdin. Reaction R00311: Heme + 3 [Reduced NADPH---hemoprotein reductase] + 3 Oxygen <=> Biliverdin + CO + Fe2+ + 3 [Oxidized NADPH---hemoprotein reductase] + 3 H2O [EC 1.14.14.18]. Catalysed by heme oxygenase 1 (HMOX1, K00510); heme oxygenase 2 (HMOX2, K21418).
- Heme <=> Cytochrome c. Reaction R02480: Cytochrome c <=> Apocytochrome c + Heme [EC 4.4.1.17]. Catalysed by cytochrome c heme-lyase (HCCS, K01764).
- Heme <=> Heme O. Reaction R07411: Heme + H2O + trans,trans-Farnesyl diphosphate <=> Heme O + Diphosphate [EC 2.5.1.141]. Catalysed by heme o synthase (COX10, ctaB, K02257).
- Heme O <=> Heme A. Reaction R07412: Heme O + H2O + 2 Acceptor <=> Heme A + 2 Reduced acceptor [EC 1.17.99.9]. Catalysed by heme a synthase (COX15, ctaA, K02259).
- Heme <=> Biliverdin. Reaction R11579: Heme + 6 Reduced ferredoxin + 3 Oxygen + 6 H+ <=> Biliverdin + Fe2+ + CO + 6 Oxidized ferredoxin + 3 H2O [EC 1.14.15.20]. Catalysed by heme oxygenase (biliverdin-producing, ferredoxin) (HO, pbsA1, K21480).
- L-Proline <=> 1-Pyrroline-2-carboxylate. Reaction R01246: L-Proline + NAD+ <=> 1-Pyrroline-2-carboxylate + NADH + H+ [EC 1.5.1.1, 1.5.1.49]. Catalysed by 1-pyrroline-2-carboxylate reductase [NAD(P)H] (lhpI, K19742); 1-piperideine-2-carboxylate/1-pyrroline-2-carboxylate reductase [NAD(P)H] (lhpI, K19743).
- L-Proline <=> 1-Pyrroline-2-carboxylate. Reaction R01249: L-Proline + NADP+ <=> 1-Pyrroline-2-carboxylate + NADPH + H+ [EC 1.5.1.1, 1.5.1.21, 1.5.1.49]. Catalysed by 1-pyrroline-2-carboxylate reductase [NAD(P)H] (lhpI, K19742); 1-piperideine-2-carboxylate/1-pyrroline-2-carboxylate reductase [NAD(P)H] (lhpI, K19743).
- L-Proline <=> Hydroxyproline. Reaction R01252: L-Proline + 2-Oxoglutarate + Oxygen <=> Hydroxyproline + Succinate + CO2 [EC 1.14.11.2, 1.14.11.57]. Catalysed by prolyl 4-hydroxylase (P4HA, K00472).
- Hydroxyproline <=> 4-Oxoproline. Reaction R03290: Hydroxyproline + NAD+ <=> 4-Oxoproline + NADH + H+.
- Hydroxyproline <=> L-1-Pyrroline-3-hydroxy-5-carboxylate. Reaction R03291: Hydroxyproline + NAD+ <=> L-1-Pyrroline-3-hydroxy-5-carboxylate + NADH + H+ [EC 1.5.1.2]. Catalysed by pyrroline-5-carboxylate reductase (proC, K00286).
- Hydroxyproline <=> 4-Oxoproline. Reaction R03292: Hydroxyproline + NADP+ <=> 4-Oxoproline + NADPH + H+.
- Hydroxyproline <=> L-1-Pyrroline-3-hydroxy-5-carboxylate. Reaction R03293: Hydroxyproline + NADP+ <=> L-1-Pyrroline-3-hydroxy-5-carboxylate + NADPH + H+ [EC 1.5.1.2]. Catalysed by pyrroline-5-carboxylate reductase (proC, K00286).
- Hydroxyproline <=> L-1-Pyrroline-3-hydroxy-5-carboxylate. Reaction R03295: Hydroxyproline + Quinone <=> L-1-Pyrroline-3-hydroxy-5-carboxylate + Hydroquinone [EC 1.5.5.3]. Catalysed by hydroxyproline dehydrogenase (PRODH2, K11394).
- Hydroxyproline <=> (S)-1-Pyrroline-5-carboxylate. Reaction R11819: Hydroxyproline <=> (S)-1-Pyrroline-5-carboxylate + H2O [EC 4.2.1.172]. Catalysed by trans-4-hydroxy-L-proline dehydratase (pflD, K23121).
- Reaction R01255: L-Proline <=> D-Proline [EC 5.1.1.4]. Catalysed by proline racemase (prdF, K01777).
- L-Proline <=> (S)-1-Pyrroline-5-carboxylate. Reaction R10507: L-Proline + FAD <=> (S)-1-Pyrroline-5-carboxylate + FADH2 [EC 1.5.-.-]. Catalysed by carbapenem biosynthesis protein, putative proline dehydrogenase (cpmD, carD, K18318); carbapenem biosynthesis protein CpmE (cpmE, carE, K18319).
- Reaction R01057: alpha-D-Ribose 1-phosphate <=> D-Ribose 5-phosphate [EC 5.4.2.2, 5.4.2.7]. Catalysed by phosphoglucomutase (pgm, K01835); phosphopentomutase (deoB, K01839); phosphomannomutase / phosphoglucomutase (pmm-pgm, K15778); phosphoglucomutase / phosphopentomutase (PGM2, K15779); phosphopentomutase (ppm, K22199).
- Reaction R06837: alpha-D-Ribose 1-phosphate <=> D-Ribose 1,5-bisphosphate.
- UMP <=> UTP. Reaction R00662: UTP + H2O <=> UMP + Diphosphate [EC 3.6.1.9, 3.6.1.-]. Catalysed by ectonucleotide pyrophosphatase/phosphodiesterase family member 1/3 (ENPP1_3, CD203, K01513); nucleoside triphosphate diphosphatase (mazG, K04765); nucleoside triphosphate pyrophosphatase (yhdE, K06287); UTP pyrophosphatase (upp, K07043); putative bifunctional nucleoside triphosphate pyrophosphatase / methyltransferase (ASMTL, K25435).
- UMP <=> Uridine. Reaction R00963: UMP + H2O <=> Uridine + Orthophosphate [EC 3.1.3.5, 3.1.3.-]. Catalysed by 5'-nucleotidase (K01081); 5'-nucleotidase (nagD, K02566); 5'/3'-nucleotidase (surE, K03787); 2',3'-cyclic-nucleotide 2'-phosphodiesterase / 3'-nucleotidase / 5'-nucleotidase (yfkN, K08693); pyrimidine 5'-nucleotidase (yjjG, K08723); 5'-nucleotidase / UDP-sugar diphosphatase (ushA, K11751); 5'-nucleotidase (NT5E, CD73, K19970); pyrimidine 5'-nucleotidase (pynA, K25434).
- UMP <=> Uracil. Reaction R00966: UMP + Diphosphate <=> Uracil + 5-Phospho-alpha-D-ribose 1-diphosphate [EC 2.4.2.9]. Catalysed by uracil phosphoribosyltransferase (upp, UPRT, K00761); pyrimidine operon attenuation protein / uracil phosphoribosyltransferase (pyrR, K02825).
- UMP <=> Uridine. Reaction R00967: UTP + Uridine <=> UDP + UMP. Catalysed by uridine kinase (udk, UCK, K00876).
- UMP <=> Uridine. Reaction R00968: GTP + Uridine <=> GDP + UMP [EC 2.7.1.48]. Catalysed by uridine kinase (udk, UCK, K00876).
- UMP <=> Uridine. Reaction R00970: ITP + Uridine <=> IDP + UMP. Catalysed by uridine kinase (udk, UCK, K00876).
- UMP <=> Uridine. Reaction R01880: dGTP + Uridine <=> dGDP + UMP. Catalysed by uridine kinase (udk, UCK, K00876).
- UMP <=> Uridine. Reaction R02097: dTTP + Uridine <=> dTDP + UMP. Catalysed by uridine kinase (udk, UCK, K00876).
- UMP <=> Uridine. Reaction R02327: dCTP + Uridine <=> dCDP + UMP. Catalysed by uridine kinase (udk, UCK, K00876).
- UMP <=> Uridine. Reaction R02332: dUTP + Uridine <=> dUDP + UMP. Catalysed by uridine kinase (udk, UCK, K00876).
- UMP <=> Uracil. Reaction R12955: UMP + H2O <=> Uracil + D-Ribose 5-phosphate [EC 3.2.2.10]. Catalysed by pyrimidine/purine-5'-nucleotide nucleosidase (ppnN, K06966).
- Riboflavin <=> FMN. Reaction R00548: FMN + H2O <=> Riboflavin + Orthophosphate [EC 3.1.3.102, 3.1.3.2]. Catalysed by acid phosphatase (PHO, K01078); 4-phytase / acid phosphatase (appA, K01093); acid phosphatase (class B) (aphA, K03788); acid phosphatase (class A) (phoN, K09474); tartrate-resistant acid phosphatase type 5 (ACP5, K14379); low molecular weight phosphotyrosine protein phosphatase (ACP1, K14394); lysosomal acid phosphatase (ACP2, K14410); FMN hydrolase / 5-amino-6-(5-phospho-D-ribitylamino)uracil phosphatase (FHY1, K20860); FMN hydrolase / 5-amino-6-(5-phospho-D-ribitylamino)uracil phosphatase (ybjI, K20861); FMN hydrolase / 5-amino-6-(5-phospho-D-ribitylamino)uracil phosphatase (yigB, K20862); riboflavin kinase / FMN hydrolase (FHY, K20884); repressible acid phosphatase (PHO5_11_12, K23458).
- Riboflavin <=> FMN. Reaction R00550: D-Glucose 1-phosphate + Riboflavin <=> D-Glucose + FMN [EC 2.7.1.42]. Enzyme: riboflavin phosphotransferase.
- Riboflavin <=> FMN. Reaction R08574: CTP + Riboflavin <=> CDP + FMN [EC 2.7.1.161]. Catalysed by riboflavin kinase, archaea type (rfk, K07732).
- FAD <=> FMN. Reaction R00160: FAD + H2O <=> AMP + FMN [EC 3.6.1.18, 3.6.1.9]. Catalysed by ectonucleotide pyrophosphatase/phosphodiesterase family member 1/3 (ENPP1_3, CD203, K01513); ADP-ribose/FAD diphosphatase (NUDT23, K18453).
- Thiamin diphosphate <=> Thiamin monophosphate. Reaction R00615: Thiamin diphosphate + H2O <=> Thiamin monophosphate + Orthophosphate [EC 3.6.1.15, 3.6.1.-]. Catalysed by nucleoside-triphosphatase (NTPCR, K06928); ribosome biogenesis GTPase / thiamine phosphate phosphatase (rsgA, engC, K06949).
- Thiamin diphosphate <=> Thiamin triphosphate. Reaction R00616: ATP + Thiamin diphosphate <=> ADP + Thiamin triphosphate [EC 2.7.4.15]. Enzyme: thiamine-diphosphate kinase.
- Thiamin diphosphate <=> Thiamin triphosphate. Reaction R00618: Thiamin triphosphate + H2O <=> Thiamin diphosphate + Orthophosphate [EC 3.6.1.28]. Catalysed by thiamine-triphosphatase (THTPA, K05307).
- Thiamin diphosphate <=> Thiamin triphosphate. Reaction R11319: Thiamin diphosphate + ADP <=> Thiamin triphosphate + AMP [EC 2.7.4.3]. Catalysed by adenylate kinase (adk, AK, K00939).
- 1-Phosphatidyl-D-myo-inositol <=> Inositol 1-phosphate. Reaction R03332: 1-Phosphatidyl-D-myo-inositol + H2O <=> Inositol 1-phosphate + 1,2-Diacyl-sn-glycerol [EC 3.1.4.11, 3.1.4.3, 4.6.1.13]. Catalysed by phospholipase C (plc, K01114); phosphatidylinositol phospholipase C, gamma-1 (PLCG1, K01116); 1-phosphatidylinositol phosphodiesterase (plc, K01771); phosphatidylinositol phospholipase C, delta (PLCD, K05857); phosphatidylinositol phospholipase C, beta (PLCB, K05858); phosphatidylinositol phospholipase C, gamma-2 (PLCG2, K05859); phosphatidylinositol phospholipase C, epsilon (PLCE, K05860); phosphatidylinositol phospholipase C, zeta (PLCZ, K05861); phospholipase C / alpha-toxin (plc, cpa, K16619); phosphatidylinositol phospholipase C, eta (PLCH, K19006).
- Inositol 1-phosphate <=> myo-Inositol. Reaction R01185: Inositol 1-phosphate + H2O <=> myo-Inositol + Orthophosphate [EC 3.1.3.25]. Catalysed by myo-inositol-1(or 4)-monophosphatase (IMPA, suhB, K01092); inositol-phosphate phosphatase / L-galactose 1-phosphate phosphatase (VTC4, K10047); inositol-phosphate phosphatase / L-galactose 1-phosphate phosphatase / histidinol-phosphatase (IMPL2, K18649).
- myo-Inositol <=> 2,4,6/3,5-Pentahydroxycyclohexanone. Reaction R01183: myo-Inositol + NAD+ <=> 2,4,6/3,5-Pentahydroxycyclohexanone + NADH + H+ [EC 1.1.1.18]. Catalysed by myo-inositol 2-dehydrogenase / D-chiro-inositol 1-dehydrogenase (iolG, K00010).
- 2,4,6/3,5-Pentahydroxycyclohexanone <=> 3D-3,5/4-Trihydroxycyclohexane-1,2-dione. Reaction R02782: 2,4,6/3,5-Pentahydroxycyclohexanone <=> 3D-3,5/4-Trihydroxycyclohexane-1,2-dione + H2O [EC 4.2.1.44]. Catalysed by inosose dehydratase (iolE, K03335).
- 3D-3,5/4-Trihydroxycyclohexane-1,2-dione <=> 5-Deoxy-D-glucuronate. Reaction R08603: 3D-3,5/4-Trihydroxycyclohexane-1,2-dione + H2O <=> 5-Deoxy-D-glucuronate [EC 3.7.1.22]. Catalysed by 3D-(3,5/4)-trihydroxycyclohexane-1,2-dione acylhydrolase (decyclizing) (iolD, K03336).
- Reaction R08503: 5-Deoxy-D-glucuronate <=> 2-Deoxy-5-keto-D-gluconic acid [EC 5.3.1.30]. Catalysed by 5-deoxy-glucuronate isomerase (iolB, K03337).
- 2,4,6/3,5-Pentahydroxycyclohexanone <=> 3-Dehydro-scyllo-inosose. Reaction R11770: 2,4,6/3,5-Pentahydroxycyclohexanone + NAD+ <=> 3-Dehydro-scyllo-inosose + NADH + H+ [EC 1.1.1.-]. Catalysed by scyllo-inosose 3-dehydrogenase (iolM, K22231).
- 3-Dehydro-scyllo-inosose <=> 5-Dehydro-L-gluconate. Reaction R11771: 3-Dehydro-scyllo-inosose + H2O <=> 5-Dehydro-L-gluconate [EC 3.7.1.-]. Catalysed by 3-dehydro-scyllo-inosose hydrolase (iolN, K22232).
- Reaction R11772: 5-Dehydro-L-gluconate <=> D-Tagaturonate [EC 5.1.-.-]. Catalysed by 5-keto-L-gluconate epimerase (iolO, K22233).
- Reaction R11624: D-Tagaturonate <=> D-Fructuronate [EC 5.1.2.7]. Catalysed by tagaturonate epimerase (uxaE, K21619).
- myo-Inositol + CDP-diacylglycerol <=> 1-Phosphatidyl-D-myo-inositol. Reaction R01802: CDP-diacylglycerol + myo-Inositol <=> CMP + 1-Phosphatidyl-D-myo-inositol [EC 2.7.8.11]. Catalysed by CDP-diacylglycerol--inositol 3-phosphatidyltransferase (CDIPT, K00999).
- 1-Phosphatidyl-D-myo-inositol <=> 1-Phosphatidyl-1D-myo-inositol 3-phosphate. Reaction R03362: ATP + 1-Phosphatidyl-D-myo-inositol <=> ADP + 1-Phosphatidyl-1D-myo-inositol 3-phosphate [EC 2.7.1.137, 2.7.1.154]. Catalysed by phosphatidylinositol 3-kinase (PIK3C3, VPS34, K00914); phosphatidylinositol-4-phosphate 3-kinase (PIK3C2, K00923).
- 1-Phosphatidyl-D-myo-inositol <=> 1-Phosphatidyl-1D-myo-inositol 3-phosphate. Reaction R03363: 1-Phosphatidyl-1D-myo-inositol 3-phosphate + H2O <=> 1-Phosphatidyl-D-myo-inositol + Orthophosphate [EC 3.1.3.64, 3.1.3.67]. Catalysed by myotubularin (MTM1, K01108); phosphatidylinositol-3,4,5-trisphosphate 3-phosphatase and dual-specificity protein phosphatase PTEN (PTEN, K01110).
- 1-Phosphatidyl-D-myo-inositol <=> 1-Phosphatidyl-1D-myo-inositol 4-phosphate. Reaction R11680: 1-Phosphatidyl-1D-myo-inositol 4-phosphate + H2O <=> 1-Phosphatidyl-D-myo-inositol + Orthophosphate [EC 3.1.3.-]. Catalysed by phosphatidylinositol 4-phosphatase (SAC1, SACM1L, K21797); phosphatidylinositol 4-phosphatase (SAC2, INPP5F, K21798).
- 1-Phosphatidyl-1D-myo-inositol 4-phosphate <=> 1-Phosphatidyl-D-myo-inositol 4,5-bisphosphate. Reaction R04404: 1-Phosphatidyl-D-myo-inositol 4,5-bisphosphate + H2O <=> 1-Phosphatidyl-1D-myo-inositol 4-phosphate + Orthophosphate [EC 3.1.3.36]. Catalysed by inositol polyphosphate 5-phosphatase INPP5B/F (INPP5B_F, K01099); inositol polyphosphate 5-phosphatase INPP5E (INPP5E, K20278); synaptojanin (SYNJ, K20279).
- 1-Phosphatidyl-1D-myo-inositol 4-phosphate <=> 1-Phosphatidyl-1D-myo-inositol 3,4-bisphosphate. Reaction R05795: ATP + 1-Phosphatidyl-1D-myo-inositol 4-phosphate <=> ADP + 1-Phosphatidyl-1D-myo-inositol 3,4-bisphosphate [EC 2.7.1.154]. Catalysed by phosphatidylinositol-4-phosphate 3-kinase (PIK3C2, K00923).
- 1-Phosphatidyl-1D-myo-inositol 3,4-bisphosphate <=> 1-Phosphatidyl-1D-myo-inositol 3-phosphate. Reaction R07299: 1-Phosphatidyl-1D-myo-inositol 3,4-bisphosphate + H2O <=> 1-Phosphatidyl-1D-myo-inositol 3-phosphate + Orthophosphate [EC 3.1.3.66]. Catalysed by inositol polyphosphate-4-phosphatase (INPP4, K01109).
- 1-Phosphatidyl-D-myo-inositol <=> Phosphatidyl-myo-inositol monomannoside. Reaction R12038: GDP-D-mannose + 1-Phosphatidyl-D-myo-inositol <=> GDP + Phosphatidyl-myo-inositol monomannoside [EC 2.4.1.345]. Catalysed by phosphatidyl-myo-inositol alpha-mannosyltransferase (pimA, K08256).
- Phosphatidyl-myo-inositol monomannoside <=> Triacylated phosphatidyl-myo-inositol monomannoside. Reaction R12039: Acyl-CoA + Phosphatidyl-myo-inositol monomannoside <=> CoA + Triacylated phosphatidyl-myo-inositol monomannoside [EC 2.3.1.265]. Catalysed by phosphatidylinositol dimannoside acyltransferase (ptfP1, K22311).
- Triacylated phosphatidyl-myo-inositol monomannoside <=> Triacylated phosphatidyl-myo-inositol dimannoside. Reaction R12041: GDP-D-mannose + Triacylated phosphatidyl-myo-inositol monomannoside <=> GDP + Triacylated phosphatidyl-myo-inositol dimannoside [EC 2.4.1.346]. Catalysed by phosphatidyl-myo-inositol dimannoside synthase (pimB, K13668).
- Triacylated phosphatidyl-myo-inositol dimannoside <=> Triacylated phosphatidyl-myo-inositol trimannoside. Reaction R11994: GDP-D-mannose + Triacylated phosphatidyl-myo-inositol dimannoside <=> GDP + Triacylated phosphatidyl-myo-inositol trimannoside [EC 2.4.1.-]. Catalysed by alpha-1,6-mannosyltransferase (pimC, K14335).
- Phosphatidyl-myo-inositol monomannoside <=> Phosphatidyl-myo-inositol dimannoside. Reaction R12040: GDP-D-mannose + Phosphatidyl-myo-inositol monomannoside <=> GDP + Phosphatidyl-myo-inositol dimannoside [EC 2.4.1.346]. Catalysed by phosphatidyl-myo-inositol dimannoside synthase (pimB, K13668).
- Phosphatidyl-myo-inositol dimannoside <=> Triacylated phosphatidyl-myo-inositol dimannoside. Reaction R12042: Acyl-CoA + Phosphatidyl-myo-inositol dimannoside <=> CoA + Triacylated phosphatidyl-myo-inositol dimannoside [EC 2.3.1.265]. Catalysed by phosphatidylinositol dimannoside acyltransferase (ptfP1, K22311).
- (GlcN)1 (Ino-P)1 <=> 6-(alpha-D-glucosaminyl)-1D-myo-inositol. Reaction R06623: G00144 + H2O <=> 6-(alpha-D-glucosaminyl)-1D-myo-inositol + Phosphatidate [EC 3.1.4.50]. Catalysed by glycosylphosphatidylinositol phospholipase D (GPLD1, K01127).
- (GlcN)1 (Ino(acyl)-P)1 (Man)3 (EtN)1 (P)1 <=> (GlcN)1 (Ino(acyl)-P)1 (Man)4 (EtN)1 (P)1. Reaction R07129: Dolichyl phosphate D-mannose + G00149 <=> Dolichyl phosphate + G00140 [EC 2.4.1.-]. Catalysed by GPI mannosyltransferase 4 (PIGZ, SMP3, K08098).
- (GlcN)1 (Ino(acyl)-P)1 (Man)4 (EtN)1 (P)1 <=> (GlcN)1 (Ino(acyl)-P)1 (Man)4 (EtN)2 (P)2. Reaction R05923: Phosphatidylethanolamine + G00140 <=> 1,2-Diacyl-sn-glycerol + G00141 [EC 2.7.-.-]. Catalysed by GPI ethanolamine phosphate transferase 2/3 subunit F (PIGF, K05287); GPI ethanolamine phosphate transferase 3 subunit O (PIGO, K05288).
- (GlcN)1 (Ino(acyl)-P)1 (Man)4 (EtN)2 (P)2 <=> (GlcN)1 (Ino(acyl)-P)1 (Man)4 (EtN)3 (P)3. Reaction R05924: Phosphatidylethanolamine + G00141 <=> 1,2-Diacyl-sn-glycerol + G00151 [EC 2.7.-.-]. Catalysed by GPI ethanolamine phosphate transferase 2/3 subunit F (PIGF, K05287); ethanolamine phosphate transferase 2 subunit G (PIGG, GPI7, K05310).
- Links Menaquinol and Menaquinone. Reaction R09492: 2 Menaquinol + Oxygen + n H+ <=> 2 Menaquinone + 2 H2O + n H+ [EC 7.1.1.5]. Catalysed by cytochrome aa3-600 menaquinol oxidase subunit II (qoxA, K02826); cytochrome aa3-600 menaquinol oxidase subunit I (qoxB, K02827); cytochrome aa3-600 menaquinol oxidase subunit III (qoxC, K02828); cytochrome aa3-600 menaquinol oxidase subunit IV (qoxD, K02829).
- Menaquinone <=> Menaquinol. Reaction R02964: Menaquinone + H+ + NADH <=> Menaquinol + NAD+ [EC 1.6.5.2]. Catalysed by NAD(P)H dehydrogenase (quinone) (NQO1, K00355); NAD(P)H dehydrogenase (quinone) (wrbA, K03809); NAD(P)H dehydrogenase (quinone) (qorB, K19267).
- 4-Hydroxybenzoate <=> 4-Hydroxybenzaldehyde. Reaction R01293: 4-Hydroxybenzaldehyde + NAD+ + H2O <=> 4-Hydroxybenzoate + NADH + H+ [EC 1.2.1.28, 1.2.1.64]. Catalysed by benzaldehyde dehydrogenase (NAD) (xylC, K00141).
- 4-Hydroxybenzaldehyde <=> 4-Cresol. Reaction R02675: 4-Cresol + 4 Oxidized azurin + H2O <=> 4-Hydroxybenzaldehyde + 4 Reduced azurin + 4 H+ [EC 1.17.9.1]. Catalysed by 4-cresol dehydrogenase (hydroxylating) flavoprotein subunit (pchF, K05797).
- 4-Cresol <=> Toluene-4-sulfonate. Reaction R07663: Toluene-4-sulfonate + Oxygen <=> 4-Cresol + Sulfate [EC 1.14.13.-].
- Toluene-4-sulfonate <=> 4-Methylcatechol. Reaction R05294: Toluene-4-sulfonate + Oxygen + NADH + H+ <=> 4-Methylcatechol + Sulfite + NAD+ [EC 1.14.12.14, 1.14.12.-]. Catalysed by 2-aminobenzenesulfonate 2,3-dioxygenase subunit alpha (absAa, K15766); 2-aminobenzenesulfonate 2,3-dioxygenase subunit beta (absAb, K15767).
- 4-Hydroxybenzoate <=> Benzoate. Reaction R01295: Benzoate + [Reduced NADPH---hemoprotein reductase] + Oxygen <=> 4-Hydroxybenzoate + [Oxidized NADPH---hemoprotein reductase] + H2O [EC 1.14.14.92]. Catalysed by benzoate 4-monooxygenase (CYP53A1, K07824).
- Benzoate <=> trans-Cinnamate. Reaction R01426: Benzoate + Acetate + NADH + H+ <=> trans-Cinnamate + 2 H2O + NAD+.
- Benzoate <=> Pyruvophenone. Reaction R09088: Benzoate + Pyruvate <=> Pyruvophenone + CO2.
- Reaction R09089: Pyruvophenone <=> Cathinone [EC 2.6.1.-].
- Reaction R08464: Cathinone <=> D-Cathine.
- D-Cathine <=> (+)-(1S,2S)-Pseudoephedrine. Reaction R08465: D-Cathine + S-Adenosyl-L-methionine <=> (+)-(1S,2S)-Pseudoephedrine + S-Adenosyl-L-homocysteine [EC 2.1.1.-].
- Reaction R08466: Cathinone <=> (-)-Norephedrine.
- (-)-Norephedrine <=> Ephedrine. Reaction R08467: (-)-Norephedrine + S-Adenosyl-L-methionine <=> Ephedrine + S-Adenosyl-L-homocysteine [EC 2.1.1.-].
- Ephedrine <=> (R)-2-Methylimino-1-phenylpropan-1-ol. Reaction R03614: Ephedrine + NAD+ <=> (R)-2-Methylimino-1-phenylpropan-1-ol + NADH + H+ [EC 1.5.1.18]. Enzyme: ephedrine dehydrogenase.
- 4-Hydroxybenzoate <=> 3,4-Dihydroxybenzoate. Reaction R01296: 4-Hydroxybenzoate + Oxygen + NADH + H+ <=> 3,4-Dihydroxybenzoate + NAD+ + H2O [EC 1.14.13.33]. Enzyme: 4-hydroxybenzoate 3-monooxygenase [NAD(P)H].
- 3,4-Dihydroxybenzoate <=> Benzene-1,2,4-triol. Reaction R01629: 3,4-Dihydroxybenzoate + Oxygen + NADH + H+ <=> Benzene-1,2,4-triol + CO2 + NAD+ + H2O [EC 1.14.13.64, 1.13.11.-]. Enzyme: 4-hydroxybenzoate 1-hydroxylase.
- 3,4-Dihydroxybenzoate <=> Benzene-1,2,4-triol. Reaction R01630: 3,4-Dihydroxybenzoate + Oxygen + NADPH + H+ <=> Benzene-1,2,4-triol + CO2 + NADP+ + H2O [EC 1.14.13.64, 1.13.11.-]. Enzyme: 4-hydroxybenzoate 1-hydroxylase.
- 3,4-Dihydroxybenzoate <=> 4-Carboxy-2-hydroxymuconate semialdehyde. Reaction R01632: 3,4-Dihydroxybenzoate + Oxygen <=> 4-Carboxy-2-hydroxymuconate semialdehyde [EC 1.13.11.8]. Catalysed by protocatechuate 4,5-dioxygenase, alpha chain (ligA, K04100); protocatechuate 4,5-dioxygenase, beta chain (ligB, K04101).
- 4-Hydroxybenzoate <=> 3,4-Dihydroxybenzoate. Reaction R01298: 4-Hydroxybenzoate + Oxygen + NADPH + H+ <=> 3,4-Dihydroxybenzoate + NADP+ + H2O [EC 1.14.13.2, 1.14.13.33]. Catalysed by p-hydroxybenzoate 3-monooxygenase (pobA, K00481).
- 2-Polyprenyl-6-methoxyphenol <=> 2-Polyprenyl-6-methoxy-1,4-benzoquinone. Reaction R08773: 2-Polyprenyl-6-methoxyphenol + Oxygen <=> 2-Polyprenyl-6-methoxy-1,4-benzoquinone + H2O [EC 1.14.13.-]. Catalysed by 2-octaprenyl-6-methoxyphenol hydroxylase (ubiH, K03185); 4-hydroxy-3-polyprenylbenzoate 5-hydroxylase / 2-methoxy-6-polyprenylphenol 4-hydroxylase (COQ6, K06126).
- 2-Polyprenyl-6-methoxy-1,4-benzoquinone <=> 2-Polyprenyl-3-methyl-6-methoxy-1,4-benzoquinone. Reaction R08774: 2-Polyprenyl-6-methoxy-1,4-benzoquinone + S-Adenosyl-L-methionine <=> 2-Polyprenyl-3-methyl-6-methoxy-1,4-benzoquinone + S-Adenosyl-L-homocysteine. Catalysed by demethylmenaquinone methyltransferase / 2-methoxy-6-polyprenyl-1,4-benzoquinol methylase (ubiE, K03183); 2-methoxy-6-polyprenyl-1,4-benzoquinol methylase (COQ5, K06127).
- 2-Polyprenyl-3-methyl-6-methoxy-1,4-benzoquinone <=> 2-Polyprenyl-3-methyl-5-hydroxy-6-methoxy-1,4-benzoquinone. Reaction R08775: 2-Polyprenyl-3-methyl-6-methoxy-1,4-benzoquinone + Reduced acceptor + Oxygen <=> 2-Polyprenyl-3-methyl-5-hydroxy-6-methoxy-1,4-benzoquinone + Acceptor + H2O [EC 1.14.13.-]. Catalysed by 3-demethoxyubiquinol 3-hydroxylase (ubiF, K03184); 3-demethoxyubiquinol 3-hydroxylase (coq7, K06134).
- Links Ubiquinol and Ubiquinone. Reaction R02161: Ubiquinol + 2 Ferricytochrome c <=> Ubiquinone + 2 Ferrocytochrome c + 2 H+ [EC 7.1.1.8]. Enzyme: quinol---cytochrome-c reductase.
- Links Ubiquinol and Ubiquinone. Reaction R11325: 2 Ubiquinol + Oxygen + 4 H+ <=> 2 Ubiquinone + 2 H2O + 4 H+ [EC 7.1.1.7]. Catalysed by cytochrome bd ubiquinol oxidase subunit I (cydA, K00425); cytochrome bd ubiquinol oxidase subunit II (cydB, K00426).
- Links Ubiquinol and Ubiquinone. Reaction R11335: 2 Ubiquinol + Oxygen + 8 H+ <=> 2 Ubiquinone + 2 H2O + 8 H+ [EC 7.1.1.3]. Catalysed by cytochrome o ubiquinol oxidase subunit II (cyoA, K02297); cytochrome o ubiquinol oxidase subunit I (cyoB, K02298).
- L-Aspartate 4-semialdehyde <=> Carboxynorspermidine. Reaction R09080: 1,3-Diaminopropane + L-Aspartate 4-semialdehyde + NADPH + H+ <=> Carboxynorspermidine + H2O + NADP+ [EC 1.5.1.43]. Catalysed by carboxynorspermidine synthase (cansdh, K13746).
- Carboxynorspermidine <=> Norspermidine. Reaction R09082: Carboxynorspermidine <=> Norspermidine + CO2 [EC 4.1.1.96]. Catalysed by carboxynorspermidine decarboxylase (nspC, K13747).
- L-Aspartate 4-semialdehyde <=> L-Homocysteine. Reaction R12505: Hydrogen sulfide + L-Aspartate 4-semialdehyde + 2 Reduced ferredoxin + 2 H+ <=> L-Homocysteine + H2O + 2 Oxidized ferredoxin [EC 2.8.1.16]. Catalysed by L-aspartate semialdehyde sulfurtransferase (K23975); L-aspartate semialdehyde sulfurtransferase ferredoxin (K23976).
- L-Homocysteine <=> Hydrogen sulfide. Reaction R01283: L-Homocysteine + H2O <=> Hydrogen sulfide + Ammonia + 2-Oxobutanoate [EC 4.4.1.2]. Catalysed by cystathionine gamma-lyase / homocysteine desulfhydrase (mccB, K17217).
- L-Homocysteine <=> L-Methionine. Reaction R11063: S-Methyl-L-methionine + L-Homocysteine <=> 2 L-Methionine [EC 2.1.1.10]. Catalysed by homocysteine S-methyltransferase (mmuM, BHMT2, K00547).
- meso-2,6-Diaminoheptanedioate <=> UDP-N-acetylmuramoyl-L-alanyl-gamma-D-glutamyl-meso-2,6-diaminopimelate. Reaction R02788: ATP + UDP-N-acetylmuramoyl-L-alanyl-D-glutamate + meso-2,6-Diaminoheptanedioate <=> ADP + Orthophosphate + UDP-N-acetylmuramoyl-L-alanyl-gamma-D-glutamyl-meso-2,6-diaminopimelate [EC 6.3.2.13]. Catalysed by UDP-N-acetylmuramoyl-L-alanyl-D-glutamate--2,6-diaminopimelate ligase (murE, K01928); MurE/MurF fusion protein (murEF, K15792).
- UDP-N-acetylmuramoyl-L-alanyl-gamma-D-glutamyl-meso-2,6-diaminopimelate <=> UDP-N-acetylmuramoyl-L-alanyl-D-glutamyl-6-carboxy-L-lysyl-D-alanyl-D-alanine. Reaction R04617: ATP + UDP-N-acetylmuramoyl-L-alanyl-gamma-D-glutamyl-meso-2,6-diaminopimelate + D-Alanyl-D-alanine <=> ADP + Orthophosphate + UDP-N-acetylmuramoyl-L-alanyl-D-glutamyl-6-carboxy-L-lysyl-D-alanyl-D-alanine [EC 6.3.2.10]. Catalysed by Alr-MurF fusion protein (alr-murF, K01798); UDP-N-acetylmuramoyl-tripeptide--D-alanyl-D-alanine ligase (murF, K01929); MurE/MurF fusion protein (murEF, K15792).
- UDP-N-acetylmuramoyl-L-alanyl-D-glutamyl-6-carboxy-L-lysyl-D-alanyl-D-alanine <=> Undecaprenyl-diphospho-N-acetylmuramoyl-L-alanyl-D-glutamyl-meso-2,6-diaminopimeloyl-D-alanyl-D-alanine. Reaction R05630: UDP-N-acetylmuramoyl-L-alanyl-D-glutamyl-6-carboxy-L-lysyl-D-alanyl-D-alanine + di-trans,poly-cis-Undecaprenyl phosphate <=> UMP + Undecaprenyl-diphospho-N-acetylmuramoyl-L-alanyl-D-glutamyl-meso-2,6-diaminopimeloyl-D-alanyl-D-alanine [EC 2.7.8.13]. Catalysed by phospho-N-acetylmuramoyl-pentapeptide-transferase (mraY, K01000).
- Undecaprenyl-diphospho-N-acetylmuramoyl-L-alanyl-D-glutamyl-meso-2,6-diaminopimeloyl-D-alanyl-D-alanine <=> Undecaprenyl-diphospho-N-acetylmuramoyl-(N-acetylglucosamine)-L-alanyl-D-glutamyl-meso-2,6-diaminopimeloyl-D-alanyl-D-alanine. Reaction R05032: Undecaprenyl-diphospho-N-acetylmuramoyl-L-alanyl-D-glutamyl-meso-2,6-diaminopimeloyl-D-alanyl-D-alanine + UDP-N-acetyl-alpha-D-glucosamine <=> Undecaprenyl-diphospho-N-acetylmuramoyl-(N-acetylglucosamine)-L-alanyl-D-glutamyl-meso-2,6-diaminopimeloyl-D-alanyl-D-alanine + UDP [EC 2.4.1.227]. Catalysed by UDP-N-acetylglucosamine--N-acetylmuramyl-(pentapeptide) pyrophosphoryl-undecaprenol N-acetylglucosamine transferase (murG, K02563).
- UDP-glucose <=> D-Glucose 1-phosphate. Reaction R00287: UDP-glucose + H2O <=> UMP + D-Glucose 1-phosphate [EC 3.6.1.45, 3.6.1.9]. Catalysed by ectonucleotide pyrophosphatase/phosphodiesterase family member 1/3 (ENPP1_3, CD203, K01513); nucleoside triphosphate diphosphatase (mazG, K04765).
- D-Glucose 1-phosphate <=> alpha-D-Glucose 1,6-bisphosphate. Reaction R00949: ATP + D-Glucose 1-phosphate <=> ADP + alpha-D-Glucose 1,6-bisphosphate [EC 2.7.1.10]. Enzyme: phosphoglucokinase.
- D-Glucose 1-phosphate <=> GDP-glucose. Reaction R00954: GTP + D-Glucose 1-phosphate <=> Diphosphate + GDP-glucose [EC 2.7.7.34]. Enzyme: glucose-1-phosphate guanylyltransferase.
- D-Glucose 1-phosphate <=> D-Glucose. Reaction R00960: 2 D-Glucose 1-phosphate <=> alpha-D-Glucose 1,6-bisphosphate + D-Glucose [EC 2.7.1.41]. Enzyme: glucose-1-phosphate phosphodismutase.
- D-Glucose <=> Sucrose. Reaction R04194: Sucrose + (2,1-beta-D-Fructosyl)n <=> D-Glucose + (2,1-beta-D-Fructosyl)n [EC 2.4.1.9]. Catalysed by inulosucrase (inuJ, K20811).
- Sucrose <=> D-Glucose + D-Fructose. Reaction R00801: Sucrose + H2O <=> D-Fructose + D-Glucose [EC 3.2.1.10, 3.2.1.20, 3.2.1.26, 3.2.1.48]. Catalysed by oligo-1,6-glucosidase (IMA, malL, K01182); alpha-glucosidase (malZ, K01187); beta-fructofuranosidase (INV, sacA, K01193); sucrase-isomaltase (SI, K01203); maltase-glucoamylase (MGAM, K12047); lysosomal alpha-glucosidase (GAA, K12316); neutral alpha-glucosidase C (GANC, K12317); beta-fructofuranosidase (CINV, K28898).
- D-Glucose <=> Sucrose. Reaction R05140: D-Glucose + Levan <=> Sucrose + Levan [EC 2.4.1.10]. Catalysed by levansucrase (sacB, K00692).
- Sucrose <=> D-Glucose 1-phosphate. Reaction R00803: Sucrose + Orthophosphate <=> D-Fructose + D-Glucose 1-phosphate [EC 2.4.1.7]. Catalysed by sucrose phosphorylase (gtfA, sucP, K00690).
- D-Glucose 1-phosphate <=> GDP-glucose. Reaction R01233: GDP-glucose + H2O <=> GMP + D-Glucose 1-phosphate [EC 3.6.1.-].
- D-Glucose 1-phosphate <=> alpha-D-Glucose 1,6-bisphosphate. Reaction R01660: 3-Phospho-D-glyceroyl phosphate + D-Glucose 1-phosphate <=> 3-Phospho-D-glycerate + alpha-D-Glucose 1,6-bisphosphate [EC 2.7.1.106]. Catalysed by glucose-1,6-bisphosphate synthase (PGM2L1, K11809).
- Sucrose <=> D-Fructose. Reaction R01823: Sucrose + Amylose <=> D-Fructose + Amylose [EC 2.4.1.4]. Catalysed by amylosucrase (ams, K05341).
- Sucrose <=> D-Fructose. Reaction R02120: Sucrose + Dextran <=> D-Fructose + Dextran [EC 2.4.1.125, 2.4.1.5]. Catalysed by dextransucrase (gtfB_C_D, K00689).
- D-Glucose + ADP-glucose <=> alpha,alpha-Trehalose. Reaction R08946: ADP-glucose + D-Glucose <=> alpha,alpha-Trehalose + ADP [EC 2.4.1.245]. Catalysed by trehalose synthase (treT, K13057).
- alpha,alpha-Trehalose <=> D-Glucose. Reaction R00010: alpha,alpha-Trehalose + H2O <=> 2 D-Glucose [EC 3.2.1.28]. Catalysed by alpha,alpha-trehalase (TREH, treA, K01194); alpha,alpha-trehalase (K22934); alpha,alpha-trehalase (ATH1, K28899).
- alpha,alpha-Trehalose <=> D-Glucose. Reaction R02727: alpha,alpha-Trehalose + Orthophosphate <=> D-Glucose + beta-D-Glucose 1-phosphate [EC 2.4.1.64]. Catalysed by alpha,alpha-trehalose phosphorylase (treP, K05342).
- UDP-glucose <=> Sucrose. Reaction R00806: UDP-glucose + D-Fructose <=> UDP + Sucrose [EC 2.4.1.13]. Catalysed by sucrose synthase (SUS, K00695).
- UDP-glucose <=> alpha,alpha'-Trehalose 6-phosphate. Reaction R02737: UDP-glucose + alpha-D-Glucose 6-phosphate <=> UDP + alpha,alpha'-Trehalose 6-phosphate [EC 2.4.1.15]. Catalysed by trehalose 6-phosphate synthase (otsA, K00697); trehalose 6-phosphate synthase/phosphatase (TPS, K16055).
